Pathway figure: Research progress of ECT2 and RhoA-related signaling pathways in gynecological tumors
Paper: Research progress of ECT2 and RhoA-related signaling pathways in gynecological tumors. Liying Sheng, et al. Front Cell Dev Biol. 2025;13(NA). PMC12246546, F8
Text mining of the figure suggests these Homo sapiens genes: TRPV4, JAK2, RHOA, B3GNT3

Caption: (A) Calcium influx from TRPV4 and L-type calcium channels activates the RhoA-ROCK-LIMK-cofilin pathway involved in cytoskeletal regulation; (B) The RhoA-ROCK1 signaling pathway promotes the transformation of fibroblasts to CAF, which in turn leads to physical remodeling of the pro-aggressive ECM; (C) Ang II enhances cell contraction by activating the JAK2-RhoA-ROCK-MLC signaling pathway through G protein-coupled receptors; (D) B3GNT3 is expressed at high levels in EC cells, where it mediates the regulation of the RhoA-RAC1 signaling pathway
